MNXR103502: RE1236

Reaction: acetyl-CoA + N(1)-acetylspermidine = 2 H(+) + N-{3-[(4-acetamidobutyl)amino]propyl}acetamide + CoA
Mass and charge balanced.
Compounds:
- acetyl-CoA (MNXM1104266; chebi:57288), C23H34N7O17P3S, charge -4, SMILES CC(=O)SCCNC(=O)CCNC(=O)[C@H](O)C(C)(C)COP(=O)([O-])OP(=O)([O-])OC[C@H]1O[C@@H](N2C=NC3=C2N=CN=C3N)[C@H](O)[C@@H]1OP(=O)([O-])[O-]
- N(1)-acetylspermidine (MNXM501; chebi:58324), C9H23N3O, charge 2, SMILES CC(=O)NCCC[NH2+]CCCC[NH3+]
- H(+) (MNXM1; mnx:PROTON), H, charge 1, SMILES [H+]
- N-{3-[(4-acetamidobutyl)amino]propyl}acetamide (MNXM64037; chebi:139328), C11H23N3O2, charge 0, SMILES CC(=O)NCCCCNCCCNC(C)=O
- CoA (MNXM727276; chebi:57287), C21H32N7O16P3S, charge -4, SMILES CC(C)(COP(=O)([O-])OP(=O)([O-])OC[C@H]1O[C@@H](N2C=NC3=C2N=CN=C3N)[C@H](O)[C@@H]1OP(=O)([O-])[O-])[C@@H](O)C(=O)NCCC(=O)NCCS

The same reaction in each source database:
- BiGG RE1236C (RE1236): Coenzyme A + H+ + N1,N8-diacetylspermidine = N1-Acetylspermidine + Acetyl-CoA
- VMH RE1236C: Acetyl-CoA + N(1)-acetylspermidinium(2+) => h + Coenzyme A + N1,N8-diacetylspermidine
